MNXR205845: reaction in the MetaNetX namespace

Reaction: D-glucose (MNXM1364061) + 29 beta-D-fructose (MNXM1364098) = Chicory inulin (MNXM1560632) + 29 H2O (WATER)
Not balanced or not checked.
Compounds:
- D-glucose (MNXM1364061; chebi:4167), C6H12O6, charge 0, SMILES OC[C@H]1OC(O)[C@H](O)[C@@H](O)[C@@H]1O
- beta-D-fructose (MNXM1364098; chebi:28645), C6H12O6, charge 0, SMILES OC[C@H]1O[C@](O)(CO)[C@@H](O)[C@@H]1O
- Chicory inulin (MNXM1560632; vmhM:inulin), C228H382O191, charge 0, SMILES OC[C@H]1O[C@](CO[C@]2(CO[C@]3(CO[C@@]4(CO[C@]5(CO[C@]6(CO[C@]7(CO[C@]8(CO)O[C@H](CO)[C@@H](O)[C@@H]8O)O[C@H](CO)[C@@H](O)[C@@H]7O)O[C@H](CO)[C@@H](O)[C@@H]6O)O[C@H](CO)[C@@H](O)[C@@H]5O)O[C@H](CO)[C@@H](O)[C@@H]4O)O[C@H](CO)[C@@H](O)[C@@H]3O)O[C@H](CO)[C@@H](O)[C@@H]2O)(OC[C@@]2(OC[C@@]3(OC[C@@]4(OC[C@@]5(OC[C@@]6(OC[C@@]7(OC[C@@]8(OC[C@]9(OC[C@@]%10(OC[C@@]%11(OC[C@@]%12(OC[C@@]%13(OC[C@@]%14(OC[C@@]%15(OC[C@@]%16(OC[C@@]%17(OC[C@@]%18(OC[C@]%19(OC[C@@]%20(OC[C@@]%21(OC[C@@]%22(OC[C@@]%23(OC[C@@]%24(OC[C@@]%25(OC[C@@]%26(OC[C@@]%27(OC[C@@]%28(OC[C@@]%29(OC[C@@]%30(O[C@H]%31O[C@H](CO)[C@@H](O)[C@H](O)[C@H]%31O)O[C@H](CO)[C@@H](O)[C@@H]%30O)O[C@H](CO)[C@@H](O)[C@@H]%29O)O[C@H](CO)[C@@H](O)[C@@H]%28O)O[C@H](CO)[C@@H](O)[C@@H]%27O)O[C@H](CO)[C@@H](O)[C@@H]%26O)O[C@H](CO)[C@@H](O)[C@@H]%25O)O[C@H](CO)[C@@H](O)[C@@H]%24O)O[C@H](CO)[C@@H](O)[C@@H]%23O)O[C@H](CO)[C@@H](O)[C@@H]%22O)O[C@H](CO)[C@@H](O)[C@@H]%21O)O[C@H](CO)[C@@H](O)[C@@H]%20O)O[C@H](CO)[C@@H](O)[C@@H]%19O)O[C@H](CO)[C@@H](O)[C@@H]%18O)O[C@H](CO)[C@@H](O)[C@@H]%17O)O[C@H](CO)[C@@H](O)[C@@H]%16O)O[C@H](CO)[C@@H](O)[C@@H]%15O)O[C@H](CO)[C@@H](O)[C@@H]%14O)O[C@H](CO)[C@@H](O)[C@@H]%13O)O[C@H](CO)[C@@H](O)[C@@H]%12O)O[C@H](CO)[C@@H](O)[C@@H]%11O)O[C@H](CO)[C@@H](O)[C@@H]%10O)O[C@H](CO)[C@@H](O)[C@@H]9O)O[C@H](CO)[C@@H](O)[C@@H]8O)O[C@H](CO)[C@@H](O)[C@@H]7O)O[C@H](CO)[C@@H](O)[C@@H]6O)O[C@H](CO)[C@@H](O)[C@@H]5O)O[C@H](CO)[C@@H](O)[C@@H]4O)O[C@H](CO)[C@@H](O)[C@@H]3O)O[C@H](CO)[C@@H](O)[C@@H]2O)[C@@H](O)[C@@H]1O
- H2O (WATER; mnx:WATER), H2O, charge 0, SMILES [H]O[H]

The same reaction in each source database:
- VMH INULINASE: 29 Water + Chicory inulin => D-glucose + 29 D-Fructose
